MPS IX - Natowicz syndrome (Hyaluronan metabolism)

Organism: Homo sapiens
Source: Reactome R-HSA-2206280

Mucopolysaccharidosis type IX (MPS IX, Natowicz syndrome, Hyaluronidase deficiency, MIM:601492) is a rare lysosomal storage disease characterized by high hyaluronan (HA) concentration in the serum resulting from deficiency in hyaluronidase 1 (HYAL1, MIM:607071) which normally hydrolyses 1-4 linkages between N-acetylglucosamine (GlcNAc) and D-glucuronate (GlcA) residues. Symptoms of MPS IX are periodically painful soft tissue masses around the joints, acquired short stature and erosion of the hip joint, although joint movement and intelligence are normal (Natowicz et al. 1996, Triggs-Raine et al. 1999).
References, PMID: 10339581, 8793927

Parent pathway: Mucopolysaccharidoses

Steps:

Reaction 1: Defective HYAL1 does not hydrolyse (HA)50
Failed reaction: it does not take place, and no products form. Normal inputs: H2O + (HA)50
Compartment: lysosomal lumen
Defective catalyst: HYAL1 mutants, lacking its normal hyalurononglucosaminidase activity (EC 3.2.1.35)
In the acidic environment of the lysosome, hyaluronidase 1 (HYAL1) is able to hydrolyse large 20kDa HA fragments (approximately 50 disaccharide units) to 800 Da fragments (2 disaccharide units). Defects in HYAL1 (MIM:607071) cause mucopolysaccharidosis type IX (MPS IX, Natowicz syndrome, Hyaluronidase deficiency, MIM:601492), a rare lysosomal storage disease. Triggs-Raine et al. identified a patient with two mutations in HYAL1 alleles, a nonconservative amino acid substitution (Glu268Lys, that is HYAL1 E268K) and a complex intragenic rearrangement (1361del37ins14, that is HYAL1 V251Ffs*20) that results in a premature termination codon (Triggs-Raine et al. 1999).
Where:
  HYAL1 mutants = any of HYAL1 E268K, HYAL1 V251Ffs*20
  HYAL1 V251Ffs*20: with Replacement of residues 251 to 269 by FRVARIPCGRGIPCGCGCW
References, PMID: 10339581

Genes (1): HYAL1